E3 ubiquitin-protein ligase KCMF1
KEGG ortholog K22376
Symbol: KCMF1, FIGC
EC: 2.3.2.27

## Functional classification
  KEGG Orthology (KO) > Brite Hierarchies > Protein families: genetic information processing > Ubiquitin system
  Enzymes > 2. Transferases > 2.3  Acyltransferases > 2.3.2  Aminoacyltransferases > 2.3.2.27  RING-type E3 ubiquitin transferase
  Ubiquitin system > Ubiquitin ligases (E3) > Single Ring-finger type E3 > Other single Ring-finger type E3

## Genes in model organisms
  Homo sapiens (human): KCMF1
  Mus musculus (house mouse): Kcmf1
  Drosophila melanogaster (fruit fly): Kcmf1
  Caenorhabditis elegans (nematode): kcmf-1
  Rattus norvegicus (rat): Kcmf1
  Danio rerio (zebrafish): kcmf1

## References
  Jang JH. FIGC, a novel FGF-induced ubiquitin-protein ligase in gastric cancers. FEBS Lett 578:21-5 (2004) doi:10.1016/j.febslet.2004.10.071
